Pathway figure: Drug-specific resistance mechanisms in OC
Paper: Critical roles of Hedgehog signaling pathway in regulating the multidrug resistance of ovarian cancer. Ruixue Bi, et al. J Ovarian Res. 2026;19(NA). PMC13107841, F1
Candidate Homo sapiens genes, from OCR of the figure and alias matching: GPT, CLU, PVT1, CGAS, PARG, ATR

Caption: Drug-specific resistance mechanisms in OC. A Mechanisms of platinum resistance include: transport protein(①SLC31A1 (SLC family) reduces intracellular DDP levels, ② ABCB1, ABCC1, and ABCG2 promote DDP efflux). ③GSTP1 promotes the metabolism of DDP and CBP. ④ERK activation leads to excessive activation of autophagy. ⑤Dysregulation of glucose metabolism, lipid metabolism (OCCC), and glutamine metabolism (endometrioid) affects drug resistance.⑥Resistance to cisplatin in OC is associated with up-regulation of miRNA21, miRNA-93, lnc RNA EBIC, and lnc RNA PVT1. ⑦Upregulation of PI3K/mTOR axis and inactivation of p53 allow cancer cells to evade apoptosis. B Mechanisms of taxane include: ①Increased expression levels of ABCB1 and ABCC1 and increased P-gp activity accelerate the efflux of PTX from cancer cells. ②Overexpression of CYP1B1 (cytochromeP450 enzyme, involved in drug metabolism) is associated with DTX resistance. ③Activation of the PI3K/Akt pathway promotes tumor growth, invasion and migration. ④Highly expressed CLU prevents the interaction of PTX with microtubules by binding to PTX. ⑤Cancer cells can activate autophagy pathway to promote resistance. C The mechanisms of resistance to anti-angiogenics mainly include: ①pharmacodynamic tolerance (drug tolerance was caused by the increased expression of VEGF and VEGF receptors), ②induction of hypoxia, ③tachyphylaxis (an acute decrease in the response to Bevacizuma after its administration), ④alteration of the neovascular architecture (remodeled neovascular architecture resulted in resistance to available antiangiogenic agents), ⑤redundant angiogenic factors (in addition to VEGF, many pro-angiogenic factors can also promote angiogenesis, such as FGF, PDGF), and ⑥increased perivascular cell coverage (perivascular cell coverage increases after bevacizumab treatment, affecting the intratumoral distribution of the drug). D The mechanisms of resistance to anti-angiogenics mainly include: Upregulation of ABCC1 promotes P-gp activity and promotes PARPi efflux. ②CSC enhanced ③HRR efficiency. ④Enhanced replication fork stability. ⑤Reduced PARP1 trapping limits the cytotoxicity of PARPi.⑥Deletion of PARG inhibits the capture of PARP1 on DNA by partially restoring PARylation. ⑦Activation of the ATR/CHK1 signaling pathway leads to global inhibition of cell cycle progression and local restoration of stalled replication forks. E ①Low PD-L1 expression level, ②low MSI-H, ③abnormal cGAS/STING signaling pathway, and ④heavy tumor burden lead to the resistance of OC to ICIs
